Lysinuric Protein Intolerance (SMP0000197, PW000220)

Organism: Homo sapiens
Category: Metabolite Pathway / Disease

Summary
Lysinuric protein intolerance (Hyperdibasic aminoaciduria II; Dibasic aminoaciduria II; Hyperdibasic aminoaciduria II; LPI), also called hyperdibasic aminoaciduria type 2 or familial protein intolerance, is an autosomal recessive metabolic disorder affecting amino acid transport. LPI is caused by a defect in SLC7A7, Solute carrier family 7, a cationic amino acid transporter. A defect in this enzyme results in accumulation of ammmonia and reticulocytes in blood; glutamine in plasma, carnitine and ferritin in serum, and arginine, lysine and ornithine in urine. Symptoms include bone marrow abnormality, growth retardation, hyperammoniemia, mental retardation, pancreatitis, and seizures.

Reactions
1. Transport: L-Cysteine [Extracellular Space] => L-Cysteine [Cytosol]; transporter: Neutral and basic amino acid transport protein rBAT/B(0,+)-type amino acid transporter 1 (SLC3A1, SLC7A9)
2. Transport: Organic Anion [Cytosol] => Organic Anion [Extracellular Space]; transporter: Solute carrier family 22 member 6 (SLC22A6)
3. Transport: Chloride ion [Cytosol] + Potassium [Cytosol] => Chloride ion [Extracellular Space] + Potassium [Extracellular Space]; transporter: Solute carrier family 12 member 6 (SLC12A6)
4. Transport: Sodium [Extracellular Space] + 2 Chloride ion [Extracellular Space] + Potassium [Extracellular Space] => 2 Chloride ion [Cytosol] + Potassium [Cytosol] + Sodium [Cytosol]; transporter: Solute carrier family 12 member 1 (SLC12A1)
5. Transport: Sodium [Extracellular Space] + Chloride ion [Extracellular Space] => Chloride ion [Cytosol] + Sodium [Cytosol]; transporter: Solute carrier family 12 member 3 (SLC12A3)
6. Transport: Chloride ion [Cytosol] => Chloride ion [Extracellular Space]; transporter: Chloride channel protein ClC-Ka (CLCNKA)
7. Transport: Imino acids [Extracellular Space] + Sodium [Extracellular Space] + Chloride ion [Extracellular Space] => Imino acids [Cytosol] + Chloride ion [Cytosol] + Sodium [Cytosol]; transporter: Sodium- and chloride-dependent transporter XTRP3 (SLC6A20)
8. Transport: 3 Sodium [Cytosol] + 2 Potassium [Extracellular Space] => 3 Sodium [Extracellular Space] + 2 Potassium [Cytosol]; transporter: Sodium/potassium ATPase (ATP1B2, ATP1A1, ATP1B1, FXYD2, ATP1A4, ATP1A2, ATP1B3, ATP1A3)
9. Transport: Organic Cation [Cytosol] => Organic Cation [Extracellular Space]; transporter: Solute carrier family 22 member 2 (SLC22A2)
10. Transport: Sodium [Extracellular Space] => Sodium [Cytosol]; transporter: Epithelial Sodium Channel (SCNN1G, SCNN1D, SCNN1B, SCNN1A)
11. Transport: Large Neutral Amino Acids [Cytosol] => Large Neutral Amino Acids [Extracellular Space]; transporter: SLC3A2/4F2hc Large neutral amino acids transporter small subunit 1 (SLC7A5, SLC3A2), SLC3A2/4F2hc Large neutral amino acids transporter small subunit 2 (SLC7A8, SLC3A2)
12. Transport: Sodium [Extracellular Space] + L-Amino acid [Extracellular Space] => L-Amino acid [Cytosol] + Sodium [Cytosol]; transporter: Excitatory amino acid transporter 3 (SLC1A1)
13. Transport: L-Amino acid [Cytosol] + Sodium [Cytosol] => Sodium [Extracellular Space] + L-Amino acid [Extracellular Space]; transporter: Sodium-coupled neutral amino acid transporter 4 (SLC38A4)
14. Transport: L-Amino acid [Cytosol] + Sodium [Cytosol] => Sodium [Extracellular Space] + L-Amino acid [Extracellular Space]; transporter: SLC3A2/4F2hc Y+L amino acid transporter 2 (SLC3A2, SLC7A6), SLC3A2/4F2hc Y+L amino acid transporter 1 (SLC7A7, SLC3A2)
15. Transport: Hydrogen carbonate [Extracellular Space] => Hydrogen carbonate [Cytosol]
16. Transport: Hydrogen carbonate [Cytosol] => Hydrogen carbonate [Extracellular Space]
17. Transport: Urea [Cytosol] => Urea [Extracellular Space]; transporter: Urea transporter 2 (SLC14A2)
18. Transport: Urea [Extracellular Space] => Urea [Cytosol]; transporter: Urea transporter 2 (SLC14A2)

Linked pathways
Transcription/Translation (SMP0000019) via Epithelial Sodium Channel, Sodium/potassium ATPase, Active Mineralocorticoid receptor (Homo sapiens)_Aldosterone

Proteins
Sodium/potassium-transporting ATPase subunit alpha-3 (ATP1A3, P13637); Solute carrier family 22 member 2 (SLC22A2, O15244); ATPase, (Na+)/K+ transporting, beta 4 polypeptide (B7ZKV8); Chloride channel protein ClC-Ka (CLCNKA, P51800); Sodium/potassium-transporting ATPase subunit gamma (FXYD2, P54710); Large neutral amino acids transporter small subunit 2 (SLC7A8, Q9UHI5); Sodium/potassium-transporting ATPase subunit beta-3 (ATP1B3, P54709); Solute carrier family 12 member 6 (SLC12A6, Q9UHW9); Sodium- and chloride-dependent transporter XTRP3 (SLC6A20, Q9NP91); Solute carrier family 22 member 6 (SLC22A6, Q4U2R8); 4F2 cell-surface antigen heavy chain (SLC3A2, P08195); Y+L amino acid transporter 1 (SLC7A7, Q9UM01); Y+L amino acid transporter 2 (SLC7A6, Q92536); Sodium/potassium-transporting ATPase subunit beta-1 (ATP1B1, P05026); Amiloride-sensitive sodium channel subunit delta (SCNN1D, P51172); Solute carrier family 12 member 3 (SLC12A3, P55017); Amiloride-sensitive sodium channel subunit beta (SCNN1B, P51168); Sodium/potassium-transporting ATPase subunit beta-2 (ATP1B2, P14415); Excitatory amino acid transporter 3 (SLC1A1, P43005); Sodium/potassium-transporting ATPase subunit alpha-4 (ATP1A4, Q13733); Urea transporter 2 (SLC14A2, Q15849); Sodium/potassium-transporting ATPase subunit alpha-1 (ATP1A1, P05023); Sodium-coupled neutral amino acid transporter 4 (SLC38A4, Q969I6); Amiloride-sensitive sodium channel subunit alpha (SCNN1A, P37088); B(0,+)-type amino acid transporter 1 (SLC7A9, P82251); Neutral and basic amino acid transport protein rBAT (SLC3A1, Q07837); Large neutral amino acids transporter small subunit 1 (SLC7A5, Q01650); Mineralocorticoid receptor (NR3C2, P08235); Amiloride-sensitive sodium channel subunit gamma (SCNN1G, P51170); Sodium/potassium-transporting ATPase subunit alpha-2 (ATP1A2, P50993); Solute carrier family 12 member 1 (SLC12A1, Q13621)

Metabolites
Aldosterone; Chloride ion; Hydrogen carbonate; Imino acids; L-Amino acid; L-Cysteine; Large Neutral Amino Acids; Organic Anion; Organic Cation; Potassium; Sodium; Urea

References
PMID 10080183, PMID 6819142, PMID 9887380, PMID 20301535, PMID 25318757, PMID 11473623, PMID 24855283, PMID 8812482, PMID 12112667, PMID 8528245, PMID 2430951, PMID 7536695, PMID 14702039, PMID 12953268, PMID 12539047, PMID 15174025